TRABD (Homo sapiens): relations recorded in Comparative Toxicogenomics Database

TRABD is affected by Copper [PMID 24690739]; N(alpha)-methyl-L-tryptophan [PMID 31054353]; aristolochic acid A [PMID 33212167]; benzo[a]pyrene [PMID 27901495]; bisphenol A [PMID 31601247]; cisplatin [PMID 27392435]; cobalt dichloride [PMID 19320972]; cyclosporin A [PMID 27989131]; disulfiram [PMID 24690739]; fulvestrant [PMID 31601247]; ozone [PMID 35430440]; perfluorooctanoic acid [PMID 26879310]; valproic acid [PMID 29154799].